Pathway figure: Complex sepsis pathway and various targets of currently investigated drug candidates
Paper: New Agents in Development for Sepsis: Any Reason for Hope?. Philippe Vignon, et al. Drugs. 2020 Sep 20 :1-11. PMC7502152, Fig. 1
Candidate Homo sapiens genes, from OCR of the figure and alias matching: IL7, CSF2, IMPACT

Caption: Schematic representation of the complex sepsis pathway and various targets of currently investigated drug candidates. Adapted from Azeredo da Silveira S, Shorr AF. Critical parameters for the development of novel therapies for severe and resistant infections-A case study on CAL02, a non-traditional broad-spectrum anti-virulence drug. Antibiotics (Basel). 2020;9(2):94
